Pathway figure: Gut microbiota influences neural and tumour activities by regulating macrophage polarisation
Paper: Relationship Between Gut Microbiota and Cancer Neuro‐Immunity. Danyang Wang, et al. Microb Biotechnol. 2026 Mar;19(3). PMC13097368, F3
Text mining of the figure suggests these Homo sapiens genes: KLK3, PLAG1, PROS1, NPEPPS, PSAT1, IL10, GDNF, CALCA, S100A12, CD8A, CD8B, MAPK1, MAPK3, MAPK11, MAPK12, MAPK13, MAPK14, MAPK8, MAPK9, MAPK10, EPHB2, TGFB1, TGFB2, TGFB3, IL12A, IL12B, TNF, HCAR2, HDAC9, HDAC1, HDAC2, HDAC3, HDAC8, HDAC4, HDAC5, HDAC7, HDAC6, HDAC10, SIRT1, SIRT2, SIRT3, SIRT4, SIRT5, SIRT6, SIRT7, HDAC11, IRF6, IFNA17

Caption: The gut microbiota influences neural and tumour activities by regulating macrophage polarisation. PS‐A derived from the gut microbiota can activate the TLR2‐STAT3 signalling pathway, driving macrophages to polarise into the M2 phenotype, producing immunosuppressive cytokines, while also acting on Schwann cells via TGF‐β to activate ERK/MAPK signalling; Schwann cells secrete Netrin‐1 to influence tumour‐associated neurons. M2 macrophages can also secrete GDNF to activate RET receptor‐positive neurons, promoting the release of CGRP, which in turn inhibits CD8+ T cell activity and facilitates tumour immune evasion. In contrast, M1 macrophages can be activated through LPS or inhibition of the HDAC pathway, releasing IL‐12 and TNF‐α to activate TRPV1 receptor‐associated neurons, potentially exerting antitumor immune modulation. Created with BioGDP.com (Jiang, Li, et al. 2025)
